Automatic matches of the figure's words to Homo sapiens gene names (unchecked): HIF1A, LDHA, MXI1

Caption: Effects of type 3 deiodinase expression on Warburg phenotype. Hypoxia or oncogenic signals inhibit HIF-1a degradation and stabilize the nuclear association between HIF-1a and HIF-1b resulting in the transactivation of HIF-1 target genes. The activation of the M2 isoform of pyruvate kinase (PKM2), lactate dehydrogenase A (LDHA), and of the pyruvate dehydrogenase kinase 1 (PDHK1) that, in turn, inhibits the mitochondrial pyruvate dehydrogenase (PDH) shunts cell metabolism from the mitochondrial respiration toward the fermentative glycolysis. Furthermore, the induction of max interactor 1 (MXI1), a transcriptional target of HIF-1 complex, inhibits mitochondrial biogenesis through the downexpression of nuclearly encoded mitochondrial genes. The coexpression of type 3 deiodinase (D3) decreases cytosolic triiodothyronine (T3) levels resulting in the activation of PKM2. It is also possible that D3 translocates from cytoplasm to the cell nucleus mediating nuclear thyroid hormone inactivation and local hypothyroidism. Bold arrows indicate activation, whereas the blunted lines indicate inhibition. Dashed arrows indicate protein translocation between cellular compartments. Dotted lines indicate the pathway reactions.
Paper: Type 3 Deiodinase: Role in Cancer Growth, Stemness, and Metabolism. Domenico Ciavardelli, et al. Front Endocrinol (Lausanne). 2014;5:215. PMC4269192, F1
Pathway figure: Type 3 deiodinase expression on Warburg phenotype
